inositol 1,4,5-trisphosphate receptor type 3 (Inositol 1,4,5-trisphosphate receptor type 3, ITPR3, UniProt Q14573)

Organism: Homo sapiens

Function:
Receptor for inositol 1,4,5-trisphosphate, a second messenger that mediates the release of intracellular calcium

Regulation:
IP3 activates (+) inositol 1,4,5-trisphosphate receptor type 3
inositol 1,4,5-trisphosphate receptor type 3 activates (+) Calcium